Pathway: riboflavin biosynthesis
Organism: Bacillus subtilis (strain 168)

Class: Cofactor biosynthesis

Sub-pathway: 2-hydroxy-3-oxobutyl phosphate from D-ribulose 5-phosphate
Step 1 of 1: Riboflavin biosynthesis protein RibBA, gene ribBA (BSU23260), UniProt P17620, EC 4.1.99.12, 3.5.4.25
  D-ribulose 5-phosphate = (2S)-2-hydroxy-3-oxobutyl phosphate + formate + H(+) [RHEA:18457]
  GTP + 4 H2O = 2,5-diamino-6-hydroxy-4-(5-phosphoribosylamino)-pyrimidine + formate + 2 phosphate + 3 H(+) [RHEA:23704]
  Cofactors: Mg(2+), Mn(2+), Zn(2+)
  Evidence for the pathway: by sequence model

Sub-pathway: 5-amino-6-(D-ribitylamino)uracil from GTP
Step 1 of 4: Riboflavin biosynthesis protein RibBA, gene ribBA (BSU23260), UniProt P17620, EC 4.1.99.12, 3.5.4.25
  D-ribulose 5-phosphate = (2S)-2-hydroxy-3-oxobutyl phosphate + formate + H(+) [RHEA:18457]
  GTP + 4 H2O = 2,5-diamino-6-hydroxy-4-(5-phosphoribosylamino)-pyrimidine + formate + 2 phosphate + 3 H(+) [RHEA:23704]
  Cofactors: Mg(2+), Mn(2+), Zn(2+)
  Function: Catalyzes the conversion of D-ribulose 5-phosphate to formate and 3,4-dihydroxy-2-butanone 4-phosphate.
  Function: Catalyzes the conversion of GTP to 2,5-diamino-6-ribosylamino-4(3H)-pyrimidinone 5'-phosphate (DARP), formate and pyrophosphate.
  Evidence for the pathway: by sequence model
Step 2 of 4: Riboflavin biosynthesis protein RibD, gene ribD (BSU23280), UniProt P17618, EC 3.5.4.26, 1.1.1.193
  2,5-diamino-6-hydroxy-4-(5-phosphoribosylamino)-pyrimidine + H2O + H(+) = 5-amino-6-(5-phospho-D-ribosylamino)uracil + NH4(+) [RHEA:21868]
  5-amino-6-(5-phospho-D-ribitylamino)uracil + NADP(+) = 5-amino-6-(5-phospho-D-ribosylamino)uracil + NADPH + H(+) [RHEA:17845]
  Cofactors: Zn(2+)
  Function: Converts 2,5-diamino-6-(ribosylamino)-4(3h)-pyrimidinone 5'-phosphate into 5-amino-6-(ribosylamino)-2,4(1h,3h)-pyrimidinedione 5'-phosphate.
Step 3 of 4: Riboflavin biosynthesis protein RibD, gene ribD (BSU23280), UniProt P17618, EC 3.5.4.26, 1.1.1.193
  2,5-diamino-6-hydroxy-4-(5-phosphoribosylamino)-pyrimidine + H2O + H(+) = 5-amino-6-(5-phospho-D-ribosylamino)uracil + NH4(+) [RHEA:21868]
  5-amino-6-(5-phospho-D-ribitylamino)uracil + NADP(+) = 5-amino-6-(5-phospho-D-ribosylamino)uracil + NADPH + H(+) [RHEA:17845]
  Cofactors: Zn(2+)
  Function: Converts 2,5-diamino-6-(ribosylamino)-4(3h)-pyrimidinone 5'-phosphate into 5-amino-6-(ribosylamino)-2,4(1h,3h)-pyrimidinedione 5'-phosphate.
Step 4 of 4: 5-amino-6-(5-phospho-D-ribitylamino)uracil phosphatase YcsE, gene ycsE (BSU04040), UniProt P42962, EC 3.1.3.104
  5-amino-6-(5-phospho-D-ribitylamino)uracil + H2O = 5-amino-6-(D-ribitylamino)uracil + phosphate [RHEA:25197] PMID:26316208
  Cofactors: Mg(2+)
  Function: Catalyzes the dephosphorylation of the riboflavin precursor 5-amino-6-(5-phospho-D-ribitylamino)uracil and of flavin mononucleotide (FMN) in vitro (PubMed:26316208). To a lesser extent, may also catalyze the dephosphorylation of a broad range of substrates such as phosphorylated sugars and triphosphate nucleotides in vitro (PubMed:25848029, PubMed:26316208).
  Evidence for the pathway: experimental (PMID:26316208)
Step 4 of 4: 5-amino-6-(5-phospho-D-ribitylamino)uracil phosphatase YitU, gene yitU (BSU11140), UniProt P70947, EC 3.1.3.104
  5-amino-6-(5-phospho-D-ribitylamino)uracil + H2O = 5-amino-6-(D-ribitylamino)uracil + phosphate [RHEA:25197] PMID:26316208
  Cofactors: Mg(2+)
  Evidence for the pathway: experimental (PMID:26316208)
Step 4 of 4: 5-amino-6-(5-phospho-D-ribitylamino)uracil phosphatase YwtE, gene ywtE (BSU35850), UniProt P96741, EC 3.1.3.104
  5-amino-6-(5-phospho-D-ribitylamino)uracil + H2O = 5-amino-6-(D-ribitylamino)uracil + phosphate [RHEA:25197] PMID:26316208
  Cofactors: Mg(2+)
  Evidence for the pathway: experimental (PMID:26316208)

Sub-pathway: riboflavin from 2-hydroxy-3-oxobutyl phosphate and 5-amino-6-(D-ribitylamino)uracil
Step 1 of 2: 6,7-dimethyl-8-ribityllumazine synthase, gene ribH (BSU23250), UniProt P11998, EC 2.5.1.78
  (2S)-2-hydroxy-3-oxobutyl phosphate + 5-amino-6-(D-ribitylamino)uracil = 6,7-dimethyl-8-(1-D-ribityl)lumazine + phosphate + 2 H2O + H(+) [RHEA:26152] PMID:12581640, PMID:7893702
  Function: Catalyzes the formation of 6,7-dimethyl-8-ribityllumazine by condensation of 5-amino-6-(D-ribitylamino)uracil with 3,4-dihydroxy-2-butanone 4-phosphate. This is the penultimate step in the biosynthesis of riboflavin. Is able to use the non-natural R enantiomer of 3,4-dihydroxy-2-butanone 4-phosphate as a substrate, but with less efficiency than the natural S enantiomer. Cannot use unphosphorylated 3,4-dihydroxy-2-butanone, 3,4-dihydroxy-2-butanone 3-phosphate or diacetyl as substrates.
  Evidence for the pathway: experimental (PMID:7893702)
Step 2 of 2: Riboflavin synthase, gene ribE (BSU23270), UniProt P16440, EC 2.5.1.9
  2 6,7-dimethyl-8-(1-D-ribityl)lumazine + H(+) = 5-amino-6-(D-ribitylamino)uracil + riboflavin [RHEA:20772] PMID:6766130
  Regulation: Is activated by sulfite ions.
  Function: Catalyzes the dismutation of two molecules of 6,7-dimethyl-8-ribityllumazine, resulting in the formation of riboflavin and 5-amino-6-(D-ribitylamino)uracil.
